Relations of Homo sapiens MIR6073 in Comparative Toxicogenomics Database, through Pathway Commons

MIR6073 is affected by toluene [PMID 28245982].